Ligand: Mug2
Organism: Mus musculus
Protein name: Murinoglobulin-2

Receptors in cell-cell communication lists:
1. Sctr (Secretin receptor): listed by Cain 2020